Organism: Homo sapiens

Regulation collected from pathway and interaction resources:
- CCNB1+CDK1 complex activates [this gene product] [SIGNOR; PMID 24746669]
- CDK1 (Cyclin-dependent kinase 1) activates [this gene product] [PhosphoSite, SIGNOR; PMID 24746669]
- CREB1 (Cyclic AMP-responsive element-binding protein 1) induces transcription of [this gene product] [IntAct; PMID 24315104]
- NCOR1 (Nuclear receptor corepressor 1) induces transcription of [this gene product] [IntAct; PMID 24315104]
- SP1 (Transcription factor Sp1) induces transcription of [this gene product] [SIGNOR, TRRUST, DoRothEA confidence D; PMID 17786189]
- Phosphorylation at Thr383 by CDK1 [PhosphoSite, SIGNOR; PMID 24746669]; CCNB1 [SIGNOR; PMID 24746669]
- Binding partners, no direction known: EWSR1 [HPRD, SPIKE; PMID 16189514, 16713569]; NDUFV3 [HINT, IntAct; PMID 24344204, 28844695, 33961781, 30021884]

Intercellular roles and location: intracellular

Target: NDUFV1
Identifier: P49821
Protein name: NADH dehydrogenase [ubiquinone] flavoprotein 1, mitochondrial